MNXR153482: Linoleic acid:CoA ligase (AMP-forming)

Reaction: (9Z,12Z)-octadecadienoate (MNXM1108069) + ATP (MNXM3) + CoA (MNXM727276) = diphosphate (MNXM11) + AMP (MNXM728294) + (9Z,12Z)-octadecadienoyl-CoA (MNXM735506)
Mass and charge balanced.
Compounds:
- (9Z,12Z)-octadecadienoate (MNXM1108069; chebi:30245), C18H31O2, charge -1, SMILES CCCCC/C=C\C/C=C\CCCCCCCC(=O)[O-]
- ATP (MNXM3; chebi:30616), C10H12N5O13P3, charge -4, SMILES NC1=NC=NC2=C1N=CN2[C@@H]1O[C@H](COP(=O)([O-])OP(=O)([O-])OP(=O)([O-])[O-])[C@@H](O)[C@H]1O
- CoA (MNXM727276; chebi:57287), C21H32N7O16P3S, charge -4, SMILES CC(C)(COP(=O)([O-])OP(=O)([O-])OC[C@H]1O[C@@H](N2C=NC3=C2N=CN=C3N)[C@H](O)[C@@H]1OP(=O)([O-])[O-])[C@@H](O)C(=O)NCCC(=O)NCCS
- diphosphate (MNXM11; chebi:33019), HO7P2, charge -3, SMILES [H]OP(=O)([O-])OP(=O)([O-])[O-]
- AMP (MNXM728294; chebi:456215), C10H12N5O7P, charge -2, SMILES NC1=NC=NC2=C1N=CN2[C@@H]1O[C@H](COP(=O)([O-])[O-])[C@@H](O)[C@H]1O
- (9Z,12Z)-octadecadienoyl-CoA (MNXM735506; chebi:57383), C39H62N7O17P3S, charge -4, SMILES CCCCC/C=C\C/C=C\CCCCCCCC(=O)SCCNC(=O)CCNC(=O)[C@H](O)C(C)(C)COP(=O)([O-])OP(=O)([O-])OC[C@H]1O[C@@H](N2C=NC3=C2N=CN=C3N)[C@H](O)[C@@H]1OP(=O)([O-])[O-]
EC numbers: 6.2.1.3 (long-chain-fatty-acid--CoA ligase)

The same reaction in each source database:
- BiGG FACOAL1821 (Linoleic acid:CoA ligase (AMP-forming)): AMP C10H12N5O7P + Diphosphate + Linoleic coenzyme A = ATP C10H12N5O13P3 + Coenzyme A + Linoleic acid (all cis C18:2) n-6
- BiGG r1257 (EC:6.2.1.3): AMP C10H12N5O7P + Diphosphate + Linoleic coenzyme A = Coenzyme A + ATP C10H12N5O13P3 + Linoleic acid (all cis C18:2) n-6
- MetaCyc RXN-9673: linoleate + coenzyme A + ATP => linoleoyl-CoA + diphosphate + AMP
- Rhea 33651: (9Z,12Z)-octadecadienoate + ATP + CoA = (9Z,12Z)-octadecadienoyl-CoA + AMP + diphosphate
- ModelSEED rxn25762 (RXN-9673.c): ATP + CoA + Linoleate = PPi + AMP + H+ + Linoleoyl-CoA
- ModelSEED rxn33403 (RXN-9673; rxn1401_r): ATP + CoA + Linoleate = PPi + AMP + H+ + Linoleoyl-CoA
- ModelSEED rxn33405 (RXN-9673; rxn1401_p): ATP + CoA + Linoleate = PPi + AMP + H+ + Linoleoyl-CoA
- ModelSEED rxn33433 (RXN-9673; rxn1401_x): ATP + CoA + Linoleate = PPi + AMP + H+ + Linoleoyl-CoA
